Pathway figure: cGAS-STING and cell death pathways
Paper: The multiple faces of cGAS-STING in antitumor immunity: prospects and challenges. Zheqi Zhou, et al. Med Rev (2021). 2024 Apr 15;4(3). PMC11195429, F1
Automatic matches of the figure's words to Homo sapiens gene names (unchecked): BAX, CASP3, CASP7, RIPK3, MLKL, CASP9, ZBP1, TBK1, IRF3, CGAS, TNF, GSDMD, CASP1, NLRP3

Caption: cGAS-STING and cell death pathways. cGAS recognizes cytosolic dsDNA released from the nucleus, mitochondria or exogenous pathogens, and then catalyzes the conversion of GTP and ATP to cGAMP. cGAMP initiates an inflammatory response via the SITNG-TBK1-IRF3-IFN and IKK-NF-κB pathways. cGAS-STING also involves in regulating cell death pathways. Chronic activation of STING increases the mitochondrial apoptotic pathway by enhancing the interaction of IRF-3 and Bax. STING also activates pyroptosis by initiating potassium efflux and upregulating and maintaining NLRP3. On the contrary, activated CASP9/3/7/1 will suppress the activation of cGAS-STING pathway and avoid to awaking the antitumor immunity. Moreover, STING also regulates necroptosis through ZBP1-RIPK3-MLKL axis. Furthermore, STING also activate autophagy independent of TBK1 and IFN by translocating to ERGIC and Golgi, which leads to LC3 lipidation and autophagosome formation. cGAS, GMP-AMP synthase; dsDNA, double-stranded DNA; cGAMP, cyclic GMP-AMP; SITNG, stimulator of interferon genes; TBK1, TANK-binding kinase 1; IRF3, Interferon Regulatory Factor 3; IFN, interferons; IKK, I kappa B kinase; NF-κB, nuclear factor Kappa-B; CASP, caspase; ZBP1, Z-DNA binding protein 1; MLKL, mixed-linage kinase domain like; ERGIC, endoplasmic reticulum-Golgi intermediate compartment
